Pathway: UMP biosynthesis via de novo pathway
Organism: Methanosarcina barkeri (strain Fusaro / DSM 804)

Class: Pyrimidine metabolism

Sub-pathway: (S)-dihydroorotate from bicarbonate
Step 1 of 3: Carbamoyl phosphate synthase large chain, gene carB (Mbar_A2374), UniProt Q469Z7, EC 6.3.4.16, 6.3.5.5
  hydrogencarbonate + L-glutamine + 2 ATP + H2O = carbamoyl phosphate + L-glutamate + 2 ADP + phosphate + 2 H(+) [RHEA:18633]
  hydrogencarbonate + NH4(+) + 2 ATP = carbamoyl phosphate + 2 ADP + phosphate + 2 H(+) [RHEA:18029]
  Cofactors: Mg(2+), Mn(2+)
  Function: Large subunit of the glutamine-dependent carbamoyl phosphate synthetase (CPSase). CPSase catalyzes the formation of carbamoyl phosphate from the ammonia moiety of glutamine, carbonate, and phosphate donated by ATP, constituting the first step of 2 biosynthetic pathways, one leading to arginine and/or urea and the other to pyrimidine nucleotides. The large subunit (synthetase) binds the substrates ammonia (free or transferred from glutamine from the small subunit), hydrogencarbonate and ATP and carries out an ATP-coupled ligase reaction, activating hydrogencarbonate by forming carboxy phosphate which reacts with ammonia to form carbamoyl phosphate.
  Evidence for the pathway: by sequence model
Step 2 of 3: Aspartate carbamoyltransferase catalytic subunit, gene pyrB (Mbar_A1168), UniProt Q46DA6, EC 2.1.3.2
  carbamoyl phosphate + L-aspartate = N-carbamoyl-L-aspartate + phosphate + H(+) [RHEA:20013]
  Evidence for the pathway: by sequence model

Sub-pathway: orotate from (S)-dihydroorotate (NAD(+) route)
Step 1 of 1: Probable dihydroorotate dehydrogenase B (NAD(+)), electron transfer subunit, gene pyrK (Mbar_A1467), UniProt Q46CG8
  Cofactors: [2Fe-2S] cluster, FAD
  Function: Responsible for channeling the electrons from the oxidation of dihydroorotate from the FMN redox center in the PyrD type B subunit to the ultimate electron acceptor NAD(+).
  Evidence for the pathway: by sequence model

Sub-pathway: UMP from orotate
Step 2 of 2: Orotidine 5'-phosphate decarboxylase, gene pyrF (Mbar_A0060), UniProt Q46GE2, EC 4.1.1.23
  orotidine 5'-phosphate + H(+) = UMP + CO2 [RHEA:11596]
  Evidence for the pathway: by sequence model
